MNXR197249: R09695

Reaction: 1,5-Anhydro-4-deoxy-D-glycero-hex-3-en-2-ulose (MNXM1364727) = microthecin (MNXM2837)
Mass and charge balanced.
Compounds:
- 1,5-Anhydro-4-deoxy-D-glycero-hex-3-en-2-ulose (MNXM1364727; seedM:cpd21065), C6H8O4, charge 0, SMILES O=C1CO[C@H](CO)CC1=O
- microthecin (MNXM2837; chebi:51835), C6H8O4, charge 0, SMILES O=C1C=CCOC1(O)CO
EC numbers: 4.2.1.110 (aldos-2-ulose dehydratase); 4.2.1.111 (1,5-anhydro-D-fructose dehydratase)

The same reaction in each source database:
- ModelSEED rxn16541 (R09695): 1,5-Anhydro-4-deoxy-D-glycero-hex-3-en-2-ulose = 2-Hydroxy-2-(hydroxymethyl)-2H-pyran-3(6H)-one
